Tea Tree Oil
Homo sapiens, Comparative Toxicogenomics Database, MeSH D020947

Tea Tree Oil results in increased expression of mRNA:
- CTSD, GREB1, PGR (PMID 31393563)

Tea Tree Oil results in increased activity of protein:
- ESR1 (PMID 31393563)

Interactions in context:
- Tea Tree Oil inhibits the reaction [Testosterone results in increased activity of AR protein] (PMID 31393563)
- Fulvestrant inhibits the reaction [Tea Tree Oil results in increased expression of CTSD mRNA] (PMID 31393563)
- Tea Tree Oil inhibits the reaction [Testosterone results in increased expression of CYP4F8 mRNA] (PMID 31393563)
- Fulvestrant inhibits the reaction [Tea Tree Oil results in increased expression of GREB1 mRNA] (PMID 31393563)
- Fulvestrant inhibits the reaction [Tea Tree Oil results in increased expression of PGR mRNA] (PMID 31393563)
- Tea Tree Oil inhibits the reaction [Testosterone results in increased expression of SEC14L2 mRNA] (PMID 31393563)
- Tea Tree Oil inhibits the reaction [Testosterone results in increased expression of UGT2B28 mRNA] (PMID 31393563)

Effects on cell and tissue processes:
- Tea Tree Oil inhibits the reaction [Testosterone results in increased positive regulation of androgen receptor activity], in Breast, Cell Line (PMID 31393563)
- Tea Tree Oil results in increased positive regulation of intracellular estrogen receptor signaling pathway, in Breast, MCF-7 Cells (PMID 31393563)
